Main mechanisms of Wnt/Beta-catenin and PI3K/AKT/mTORC1 pathway interconnections
Are Wnt/β-Catenin and PI3K/AKT/mTORC1 Distinct Pathways in Colorectal Cancer?. Anna Prossomariti, et al. Cell Mol Gastroenterol Hepatol. 2020;10(3):491-506. PMC7369353, F1

Main mechanisms of Wnt/β-catenin and PI3K/AKT/mTORC1 pathway interconnections. (A) The Wnt/β-catenin pathway modulates transcription through β-catenin and translation via mTORC1 regulating GSK3β activity. (Bi) mTORC1 inhibition by the rapalog everolimus induces Wnt/β-catenin signaling activation by increasing the expression of FZD receptor levels with a mechanism dependent on DVL. (Bii) Activated mTORC1 promotes the association between DVL and the clathrin Adaptor protein 2 (AP-2) adaptor with a consequent reduction of FZD expression levels, with a negative regulation of Wnt/β-catenin signaling. (C) Wnt/β-catenin signaling switches off the mTORC1 cascade by inducing its negative regulator DEPTOR. (D) Inhibited PI3K/AKT/mTORC1 pathway leads to increased eIF4E phosphorylation via MNK. Phosphorylated eIF4E is associated with β-catenin nuclear translocation and signaling activation. β-CAT, β-catenin; β-TRCP, Beta-transducin repeat containing E3 ubiquitin protein ligase.

Possible Homo sapiens genes, matched automatically to the figure's text: TSC2, LRP6, LRP5, APC, AXIN1, GSK3B, CCND1, AXIN2, TCF4, DEPTOR, EIF4E
